A human signalling or metabolic network element (an asterisk marks a variant)

Definition
CFHR -| CFH

Steps
Step 1: CFHR (CFHR1, CFHR2, CFHR3, CFHR4, CFHR5) inhibits CFH.

Genes
CFHR1; complement factor H related 1 (GeneID 3078)
CFHR2; complement factor H related 2 (GeneID 3080)
CFHR3; complement factor H related 3 (GeneID 10878)
CFHR4; complement factor H related 4 (GeneID 10877)
CFHR5; complement factor H related 5 (GeneID 81494)
CFH; complement factor H (GeneID 3075)

Name of this network: Regulation of complement cascade, CFHR
KEGG network element N01504, Homo sapiens
Type: Reference

Network maps
Complement cascade (nt06513)

Pathways
Complement and coagulation cascades (hsa04610)

References
Merle NS et al. Complement System Part I - Molecular Mechanisms of Activation and Regulation. Front Immunol 6:262 (2015) doi:10.3389/fimmu.2015.00262
